Kinetic measurements of one enzymatic reaction
Escherichia coli: phosphorylase (EC 2.4.1.1). Source: Purification and characterisation of an alpha-glucan phosphorylase from the thermophilic bacterium Thermus thermophilus (PMID 8706700).
  forward direction; pH 6.9, 30 °C; Vmax 5e-06 ± 3.333e-07 katal g^-1, Km(Maltotetraose) 0.0039 ± 0.0002 M
  reverse direction; 30 °C; Km(Maltotriose) 0.0245 ± 0.0049 M, Vmax 2.333e-05 ± 3.333e-06 katal g^-1
Thermus thermophilus: phosphorylase (EC 2.4.1.1). Source: Purification and characterisation of an alpha-glucan phosphorylase from the thermophilic bacterium Thermus thermophilus (PMID 8706700).
  forward direction; pH 6.5, 70 °C; Km(Maltotetraose) 0.0048 ± 0.0009 M, Vmax 0.000175 ± 1.667e-05 katal g^-1
  forward direction; pH 6.9, 30 °C; Km(Maltotetraose) 0.0028 ± 0.0002 M, Vmax 1.167e-05 ± 3.333e-07 katal g^-1
  reverse direction; 70 °C; Km(Maltotriose) 0.0134 ± 0.0021 M, Vmax 0.0005467 ± 4.333e-05 katal g^-1

Reaction: Phosphate + Maltotetraose <-> alpha-D-Glucose 1-phosphate + Maltotriose (SABIO-RK)